Tamsulosin
organism not stated, Comparative Toxicogenomics Database, MeSH D000077409

Interactions in context:
- Tamsulosin binds to and results in decreased activity of ADRA1A protein (PMID 20126606, 7913781)
- Tamsulosin binds to and results in decreased activity of ADRA1B protein (PMID 7913781)
- Tamsulosin binds to and results in decreased activity of ADRA1D protein (PMID 20126606)
